# Cd44
Organism: Mus musculus
Protein name: CD44 antigen

Ligands in cell-cell communication lists:
1. Col1a1 (Collagen alpha-1(I) chain): listed by Baccin 2020, Cain 2020, CellChatDB v2, CellTalkDB, ConnectomeDB2025, LIANA mouse consensus, NicheNet v1, Skelly 2018; COLLAGEN signalling; ecm-receptor; KEGG: mmu04512; inferred from the human pair; ecm ligand; curators' verdict: correct; PMID 1730766, 1730778
2. Fn1 (Fibronectin): listed by Baccin 2020, Cain 2020, CellChatDB v2, CellTalkDB, ConnectomeDB2025, LIANA mouse consensus, NicheNet v1, Skelly 2018; FN1 signalling; ecm-receptor; KEGG: mmu04512; inferred from the human pair; ecm ligand; curators' verdict: correct; PMID 9145328, 1730778
3. Col1a2 (Collagen alpha-2(I) chain): listed by Baccin 2020, Cain 2020, CellChatDB v2, CellTalkDB, ConnectomeDB2025, LIANA mouse consensus, Skelly 2018; COLLAGEN signalling; ecm-receptor; KEGG: mmu04512; inferred from the human pair; ecm ligand; curators' verdict: correct; PMID 1730778
4. Fgf2 (Fibroblast growth factor 2): listed by Baccin 2020, Cain 2020, CellTalkDB, ConnectomeDB2025, LIANA mouse consensus, NicheNet v1, Skelly 2018; inferred from the human pair; predicted; Cytokine; secreted ligand; curators' verdict: not expressed; PMID 23264596, 7532176
5. Hbegf (Proheparin-binding EGF-like growth factor): listed by Baccin 2020, Cain 2020, ConnectomeDB2025, LIANA mouse consensus, NicheNet v1, Skelly 2018, Yuzwa 2016; inferred from the human pair; predicted; GrowthFactor; both ligand; curators' verdict: correct; PMID 7532176
6. Mmp9 (Matrix metalloproteinase-9): listed by Baccin 2020, Cain 2020, CellTalkDB, ConnectomeDB2025, LIANA mouse consensus, NicheNet v1, Skelly 2018; predicted; ecm ligand; curators' verdict: correct; PMID 16357164, 10652271, 9887098, 9582779, 17912438
7. Spp1 (Osteopontin): listed by Baccin 2020, CellChatDB v2, CellTalkDB, ConnectomeDB2025, LIANA mouse consensus, NicheNet v1, Skelly 2018; SPP1 signalling; secreted signaling; ecm ligand; curators' verdict: correct; PMID 21907263, 31028902, 10657301, 11825898, 12377945, 39095854
8. Fgf1 (Fibroblast growth factor 1): listed by Baccin 2020, Cain 2020, CellTalkDB, ConnectomeDB2025, LIANA mouse consensus, Skelly 2018; inferred from the human pair; GrowthFactor; secreted ligand; curators' verdict: scavenger; PMID 29812912
9. Has2 (Hyaluronan synthase 2): listed by Baccin 2020, Cain 2020, CellTalkDB, LIANA mouse consensus, NicheNet v1, Skelly 2018; membrane ligand; curators' verdict: not expressed; PMID 1694723
10. Hgf (Hepatocyte growth factor): listed by Baccin 2020, CellTalkDB, ConnectomeDB2025, LIANA mouse consensus, NicheNet v1, Skelly 2018; inferred from the human pair; predicted; GrowthFactor; secreted ligand; curators' verdict: not expressed; PMID 10037743, 26181364
11. Mmp7 (Matrilysin): listed by Baccin 2020, Cain 2020, CellTalkDB, ConnectomeDB2025, LIANA mouse consensus, Skelly 2018; inferred from the human pair; ecm ligand; curators' verdict: not expressed; PMID 11825873
12. Vcan (Versican core protein): listed by Baccin 2020, Cain 2020, CellTalkDB, ConnectomeDB2025, LIANA mouse consensus, Skelly 2018; inferred from the human pair; ecm ligand; curators' verdict: incorrect; PMID 10950950
13. Col14a1 (Collagen alpha-1(XIV) chain): listed by Baccin 2020, Cain 2020, ConnectomeDB2025, LIANA mouse consensus, Skelly 2018; inferred from the human pair; ecm ligand; curators' verdict: correct; PMID 8986622
14. Madcam1 (Mucosal addressin cell adhesion molecule 1): listed by Baccin 2020, Cain 2020, ConnectomeDB2025, NicheNet v1, Skelly 2018; inferred from the human pair; predicted; membrane ligand; curators' verdict: not expressed; PMID 2474557
15. Vim (Vimentin): listed by Cain 2020, CellTalkDB, ConnectomeDB2025, LIANA mouse consensus, Skelly 2018; inferred from the human pair; PMID 22216242
16. Sele (E-selectin): listed by CellChatDB v2, ConnectomeDB2025, LIANA mouse consensus, NicheNet v1; SELE signalling; cell-cell contact; inferred from the human pair; predicted; PMID 26124272
17. Col2a1 (Collagen alpha-1(II) chain): listed by CellChatDB v2, LIANA mouse consensus, NicheNet v1; COLLAGEN signalling; ecm-receptor; KEGG: mmu04512
18. Lama1 (Laminin subunit alpha-1): listed by CellChatDB v2, LIANA mouse consensus, NicheNet v1; LAMININ signalling; ecm-receptor; KEGG: mmu04512
19. Lama5 (Laminin subunit alpha-5): listed by CellChatDB v2, ConnectomeDB2025, LIANA mouse consensus; LAMININ signalling; ecm-receptor; KEGG: mmu04512; PMID 15256450
20. Lamc3 (Laminin subunit gamma-3): listed by CellChatDB v2, LIANA mouse consensus, NicheNet v1; LAMININ signalling; ecm-receptor; KEGG: mmu04512
21. Lpl (Lipoprotein lipase): listed by Cain 2020, LIANA mouse consensus, Skelly 2018
22. Pkm (Pyruvate kinase PKM): listed by Cain 2020, LIANA mouse consensus, Skelly 2018
23. Psen1 (Presenilin-1): listed by Cain 2020, LIANA mouse consensus, Skelly 2018
24. Bgn (Biglycan): listed by CellTalkDB, ConnectomeDB2025; inferred from the human pair; PMID 30712922, 30776184
25. Col4a1 (Collagen alpha-1(IV) chain): listed by CellChatDB v2, LIANA mouse consensus; COLLAGEN signalling; ecm-receptor; KEGG: mmu04512
26. Col4a2 (Collagen alpha-2(IV) chain): listed by CellChatDB v2, LIANA mouse consensus; COLLAGEN signalling; ecm-receptor; KEGG: mmu04512
27. Col4a3 (Collagen alpha-3(IV) chain): listed by CellChatDB v2, LIANA mouse consensus; COLLAGEN signalling; ecm-receptor; KEGG: mmu04512
28. Col4a4 (Collagen alpha-4(IV) chain): listed by CellChatDB v2, LIANA mouse consensus; COLLAGEN signalling; ecm-receptor; KEGG: mmu04512
29. Col4a5 (Collagen alpha-5(IV) chain): listed by CellChatDB v2, LIANA mouse consensus; COLLAGEN signalling; ecm-receptor; KEGG: mmu04512
30. Col4a6: listed by CellChatDB v2, LIANA mouse consensus; COLLAGEN signalling; ecm-receptor; KEGG: mmu04512
31. Col6a1 (Collagen alpha-1(VI) chain): listed by CellChatDB v2, LIANA mouse consensus; COLLAGEN signalling; ecm-receptor; KEGG: mmu04512
32. Col6a2 (Collagen alpha-2(VI) chain): listed by CellChatDB v2, LIANA mouse consensus; COLLAGEN signalling; ecm-receptor; KEGG: mmu04512
33. Col6a3: listed by CellChatDB v2, LIANA mouse consensus; COLLAGEN signalling; ecm-receptor; KEGG: mmu04512
34. Col6a5 (Collagen alpha-5(VI) chain): listed by CellChatDB v2, LIANA mouse consensus; COLLAGEN signalling; ecm-receptor; KEGG: mmu04512
35. Col6a6 (Collagen alpha-6(VI) chain): listed by CellChatDB v2, LIANA mouse consensus; COLLAGEN signalling; ecm-receptor; KEGG: mmu04512
36. Col9a1 (Collagen alpha-1(IX) chain): listed by CellChatDB v2, LIANA mouse consensus; COLLAGEN signalling; ecm-receptor; KEGG: mmu04512
37. Col9a2 (Collagen alpha-2(IX) chain): listed by CellChatDB v2, LIANA mouse consensus; COLLAGEN signalling; ecm-receptor; KEGG: mmu04512
38. Col9a3: listed by CellChatDB v2, LIANA mouse consensus; COLLAGEN signalling; ecm-receptor; KEGG: mmu04512
39. Lama2 (Laminin subunit alpha-2): listed by CellChatDB v2, LIANA mouse consensus; LAMININ signalling; ecm-receptor; KEGG: mmu04512
40. Lama3 (Laminin subunit alpha-3): listed by CellChatDB v2, LIANA mouse consensus; LAMININ signalling; ecm-receptor; KEGG: mmu04512
41. Lama4 (Laminin subunit alpha-4): listed by CellChatDB v2, LIANA mouse consensus; LAMININ signalling; ecm-receptor; KEGG: mmu04512
42. Lamb1 (Laminin subunit beta-1): listed by CellChatDB v2, LIANA mouse consensus; LAMININ signalling; ecm-receptor; KEGG: mmu04512
43. Lamb2 (Laminin subunit beta-2): listed by CellChatDB v2, LIANA mouse consensus; LAMININ signalling; ecm-receptor; KEGG: mmu04512
44. Lamb3 (Laminin subunit beta-3): listed by CellChatDB v2, LIANA mouse consensus; LAMININ signalling; ecm-receptor; KEGG: mmu04512
45. Lamc1 (Laminin subunit gamma-1): listed by CellChatDB v2, LIANA mouse consensus; LAMININ signalling; ecm-receptor; KEGG: mmu04512
46. Lamc2 (Laminin subunit gamma-2): listed by CellChatDB v2, LIANA mouse consensus; LAMININ signalling; ecm-receptor; KEGG: mmu04512
47. Lgals9 (Galectin-9): listed by CellChatDB v2, ConnectomeDB2025; GALECTIN signalling; secreted signaling; PMID 25065622
48. Mmp1a (Interstitial collagenase A): listed by Baccin 2020, LIANA mouse consensus; ecm ligand; curators' verdict: not expressed; PMID 11381077
49. Prg4 (Proteoglycan 4): listed by CellTalkDB, ConnectomeDB2025; inferred from the human pair; PMID 28482921, 25708025
50. Vegfa (Vascular endothelial growth factor A, long form): listed by ConnectomeDB2025, LIANA mouse consensus; inferred from the human pair; PMID 26181364, 27834687
51. Adam10 (Disintegrin and metalloproteinase domain-containing protein 10): listed by LIANA mouse consensus
52. Anxa1 (Annexin A1): listed by NicheNet v1; predicted
53. Anxa2 (Annexin A2): listed by CellTalkDB; PMID 16177123, 10459018
54. Arf1 (ADP-ribosylation factor 1): listed by NicheNet v1; predicted
55. Bsg (Basigin): listed by CellTalkDB; PMID 26684586
56. C1qa (Complement C1q subcomponent subunit A): listed by ConnectomeDB2025; inferred from the human pair; PMID 32894219
57. C1qb (Complement C1q subcomponent subunit B): listed by ConnectomeDB2025; inferred from the human pair; PMID 32894219
58. C1qc (Complement C1q subcomponent subunit C): listed by ConnectomeDB2025; inferred from the human pair; PMID 32894219
59. Calr (Calreticulin): listed by NicheNet v1; predicted
60. Cd6 (T-cell differentiation antigen CD6): listed by ConnectomeDB2025; inferred from the human pair; PMID 37820034
61. Col6a4 (Collagen alpha-4(VI) chain): listed by CellChatDB v2; COLLAGEN signalling; ecm-receptor; KEGG: mmu04512
62. Dmp1 (Dentin matrix acidic phosphoprotein 1): listed by ConnectomeDB2025; inferred from the human pair; PMID 11825898
63. Dsg2 (Desmoglein-2): listed by NicheNet v1; predicted
64. Egf (Pro-epidermal growth factor): listed by CellTalkDB; PMID 7532176, 29321661
65. Gpnmb (Transmembrane glycoprotein NMB): listed by ConnectomeDB2025; PMID 29519253
66. Gstp2 (Glutathione S-transferase P 2): listed by NicheNet v1; predicted
67. Hmgb2 (High mobility group protein B2): listed by NicheNet v1; predicted
68. Icam2 (Intercellular adhesion molecule 2): listed by NicheNet v1; predicted
69. Itga4 (Integrin alpha-4): listed by NicheNet v1; predicted
70. Met (Hepatocyte growth factor receptor): listed by Cain 2020
71. Mif (Macrophage migration inhibitory factor): listed by CellTalkDB; PMID 30682543
72. Plau (Urokinase-type plasminogen activator): listed by NicheNet v1; predicted
73. Ptprc (Receptor-type tyrosine-protein phosphatase C): listed by NicheNet v1; predicted
74. Rtn4 (Reticulon-4): listed by NicheNet v1; predicted
75. Sgpp1 (Sphingosine-1-phosphate phosphatase 1): listed by Cain 2020
76. Siglec15: listed by ConnectomeDB2025; inferred from the human pair; PMID 34328657
77. Timp2 (Metalloproteinase inhibitor 2): listed by LIANA mouse consensus
78. Timp3 (Metalloproteinase inhibitor 3): listed by LIANA mouse consensus